frwCB
Escherichia coli K-12 MG1655, RegulonDB 14.5

Location: 4142530-4143944, forward strand
Promoter sequences: the transcription start is the capital letter

Genes in order:
1. frwC (b3949): putative PTS enzyme IIC component FrwC
2. frwB (b3950): putative PTS enzyme IIB component FrwB

Transcription units:
- frwC, frwB. Weak evidence.
